1,2-Dimethylhydrazine (part 15 of 21)
Mus musculus, Comparative Toxicogenomics Database, MeSH D019813

- [1,2-Dimethylhydrazine co-treated with Folic Acid] results in decreased expression of PRXL2C mRNA (PMID 22206623)
- Folic Acid inhibits the reaction [1,2-Dimethylhydrazine results in increased expression of PSAP mRNA] (PMID 22206623)
- Folic Acid inhibits the reaction [1,2-Dimethylhydrazine results in increased expression of PSAT1 mRNA] (PMID 22206623)
- [1,2-Dimethylhydrazine co-treated with Folic Acid] results in decreased expression of PSD mRNA (PMID 22206623)
- [1,2-Dimethylhydrazine co-treated with Folic Acid] results in decreased expression of PSEN1 mRNA (PMID 22206623)
- Folic Acid inhibits the reaction [1,2-Dimethylhydrazine results in decreased expression of PSENEN mRNA] (PMID 22206623)
- [1,2-Dimethylhydrazine co-treated with Folic Acid] results in decreased expression of PSIP1 mRNA (PMID 22206623)
- [1,2-Dimethylhydrazine co-treated with Folic Acid] results in decreased expression of PSMA1 mRNA (PMID 22206623)
- [1,2-Dimethylhydrazine co-treated with Folic Acid] results in decreased expression of PSMA2 mRNA (PMID 22206623)
- Folic Acid inhibits the reaction [1,2-Dimethylhydrazine results in decreased expression of PSMA3 mRNA] (PMID 22206623)
- [1,2-Dimethylhydrazine co-treated with Folic Acid] results in decreased expression of PSMA4 mRNA (PMID 22206623)
- [1,2-Dimethylhydrazine co-treated with Folic Acid] results in decreased expression of PSMA5 mRNA (PMID 22206623)
- [1,2-Dimethylhydrazine co-treated with Folic Acid] results in decreased expression of PSMA6 mRNA (PMID 22206623)
- [1,2-Dimethylhydrazine co-treated with Folic Acid] results in decreased expression of PSMA7 mRNA (PMID 22206623)
- [1,2-Dimethylhydrazine co-treated with Folic Acid] results in decreased expression of PSMB1 mRNA (PMID 22206623)
- [1,2-Dimethylhydrazine co-treated with Folic Acid] results in decreased expression of PSMB10 mRNA (PMID 22206623)
- [1,2-Dimethylhydrazine co-treated with Folic Acid] results in decreased expression of PSMB2 mRNA (PMID 22206623)
- [1,2-Dimethylhydrazine co-treated with Folic Acid] results in decreased expression of PSMB4 mRNA (PMID 22206623)
- [1,2-Dimethylhydrazine co-treated with Folic Acid] results in decreased expression of PSMB7 mRNA (PMID 22206623)
- [1,2-Dimethylhydrazine co-treated with Folic Acid] results in decreased expression of PSMB8 mRNA (PMID 22206623)
- Folic Acid inhibits the reaction [1,2-Dimethylhydrazine results in increased expression of PSMC1 mRNA] (PMID 22206623)
- [1,2-Dimethylhydrazine co-treated with Folic Acid] results in increased expression of PSMC3 mRNA (PMID 22206623)
- Folic Acid inhibits the reaction [1,2-Dimethylhydrazine results in increased expression of PSMC4 mRNA] (PMID 22206623)
- [1,2-Dimethylhydrazine co-treated with Folic Acid] results in decreased expression of PSMC6 mRNA (PMID 22206623)
- Folic Acid inhibits the reaction [1,2-Dimethylhydrazine results in increased expression of PSMD10 mRNA] (PMID 22206623)
- [1,2-Dimethylhydrazine co-treated with Folic Acid] results in decreased expression of PSMD11 mRNA (PMID 22206623)
- Folic Acid inhibits the reaction [1,2-Dimethylhydrazine results in increased expression of PSMD12 mRNA] (PMID 22206623)
- [1,2-Dimethylhydrazine co-treated with Folic Acid] results in increased expression of PSMD13 mRNA (PMID 22206623)
- [1,2-Dimethylhydrazine co-treated with Folic Acid] results in decreased expression of PSMD14 mRNA (PMID 22206623)
- [1,2-Dimethylhydrazine co-treated with Folic Acid] results in decreased expression of PSMD3 mRNA (PMID 22206623)
- [1,2-Dimethylhydrazine co-treated with Folic Acid] results in increased expression of PSMD4 mRNA (PMID 22206623)
- [1,2-Dimethylhydrazine co-treated with Folic Acid] results in decreased expression of PSMD5 mRNA (PMID 22206623)
- [1,2-Dimethylhydrazine co-treated with Folic Acid] results in decreased expression of PSMD6 mRNA (PMID 22206623)
- Folic Acid inhibits the reaction [1,2-Dimethylhydrazine results in increased expression of PSMD7 mRNA] (PMID 22206623)
- [1,2-Dimethylhydrazine co-treated with Folic Acid] results in decreased expression of PSMD8 mRNA (PMID 22206623)
- [1,2-Dimethylhydrazine co-treated with Folic Acid] results in decreased expression of PSME1 mRNA (PMID 22206623)
- [1,2-Dimethylhydrazine co-treated with Folic Acid] results in decreased expression of PSME2 mRNA (PMID 22206623)
- [1,2-Dimethylhydrazine co-treated with Folic Acid] results in decreased expression of PSME3 mRNA (PMID 22206623)
- [1,2-Dimethylhydrazine co-treated with Folic Acid] results in decreased expression of PSMG1 mRNA (PMID 22206623)
- [1,2-Dimethylhydrazine co-treated with Folic Acid] results in decreased expression of PSMG2 mRNA (PMID 22206623)
- [1,2-Dimethylhydrazine co-treated with Folic Acid] results in decreased expression of PSMG3 mRNA (PMID 22206623)
- [1,2-Dimethylhydrazine co-treated with Folic Acid] results in decreased expression of PSMG4 mRNA (PMID 22206623)
- [1,2-Dimethylhydrazine co-treated with Folic Acid] results in decreased expression of PSPH mRNA (PMID 22206623)
- [1,2-Dimethylhydrazine co-treated with Folic Acid] results in decreased expression of PSTK mRNA (PMID 22206623)
- [1,2-Dimethylhydrazine co-treated with Folic Acid] results in decreased expression of PTBP3 mRNA (PMID 22206623)
- Folic Acid inhibits the reaction [1,2-Dimethylhydrazine results in increased expression of PTCD2 mRNA] (PMID 22206623)
- [1,2-Dimethylhydrazine co-treated with Folic Acid] results in decreased expression of PTEN mRNA (PMID 22206623)
- [1,2-Dimethylhydrazine co-treated with Folic Acid] results in increased expression of PTGES mRNA (PMID 22206623)
- [1,2-Dimethylhydrazine co-treated with Folic Acid] results in decreased expression of PTGES2 mRNA (PMID 22206623)
- [1,2-Dimethylhydrazine co-treated with Folic Acid] results in decreased expression of PTGES3 mRNA (PMID 22206623)
- [1,2-Dimethylhydrazine co-treated with Folic Acid] results in increased expression of PTGFRN mRNA (PMID 22206623)
- [1,2-Dimethylhydrazine co-treated with Folic Acid] results in decreased expression of PTGR1 mRNA (PMID 22206623)
- [1,2-Dimethylhydrazine co-treated with Folic Acid] results in decreased expression of PTGR3 mRNA (PMID 22206623)
- Folic Acid inhibits the reaction [1,2-Dimethylhydrazine results in decreased expression of PTHLH mRNA] (PMID 22206623)
- Folic Acid inhibits the reaction [1,2-Dimethylhydrazine results in increased expression of PTK2 mRNA] (PMID 22206623)
- [1,2-Dimethylhydrazine co-treated with Folic Acid] results in increased expression of PTK2B mRNA (PMID 22206623)
- Folic Acid inhibits the reaction [1,2-Dimethylhydrazine results in increased expression of PTK7 mRNA] (PMID 22206623)
- Folic Acid inhibits the reaction [1,2-Dimethylhydrazine results in increased expression of PTMA mRNA] (PMID 22206623)
- [1,2-Dimethylhydrazine co-treated with Folic Acid] results in increased expression of PTMS mRNA (PMID 22206623)
- Folic Acid inhibits the reaction [1,2-Dimethylhydrazine results in increased expression of PTOV1 mRNA] (PMID 22206623)
- [1,2-Dimethylhydrazine co-treated with Folic Acid] results in decreased expression of PTP4A1 mRNA (PMID 22206623)
- [1,2-Dimethylhydrazine co-treated with Folic Acid] results in decreased expression of PTP4A2 mRNA (PMID 22206623)
- [1,2-Dimethylhydrazine co-treated with Folic Acid] results in increased expression of PTP4A3 mRNA (PMID 22206623)
- [1,2-Dimethylhydrazine co-treated with Folic Acid] results in increased expression of PTPA mRNA (PMID 22206623)
- [1,2-Dimethylhydrazine co-treated with Folic Acid] results in increased expression of PTPN11 mRNA (PMID 22206623)
- [1,2-Dimethylhydrazine co-treated with Folic Acid] results in decreased expression of PTPN12 mRNA (PMID 22206623)
- Folic Acid inhibits the reaction [1,2-Dimethylhydrazine results in decreased expression of PTPN13 mRNA] (PMID 22206623)
- [1,2-Dimethylhydrazine co-treated with Folic Acid] results in decreased expression of PTPN9 mRNA (PMID 22206623)
- [1,2-Dimethylhydrazine co-treated with Folic Acid] results in decreased expression of PTPRA mRNA (PMID 22206623)
- [1,2-Dimethylhydrazine co-treated with Folic Acid] results in decreased expression of PTPRJ mRNA (PMID 22206623)
- [1,2-Dimethylhydrazine co-treated with Folic Acid] results in increased expression of PTPRS mRNA (PMID 22206623)
- [1,2-Dimethylhydrazine co-treated with Folic Acid] results in decreased expression of PTRH1 mRNA (PMID 22206623)
- [1,2-Dimethylhydrazine co-treated with Folic Acid] results in decreased expression of PTRH2 mRNA (PMID 22206623)
- [1,2-Dimethylhydrazine co-treated with Folic Acid] results in decreased expression of PTTG1IP mRNA (PMID 22206623)
- Folic Acid inhibits the reaction [1,2-Dimethylhydrazine results in increased expression of PUF60 mRNA] (PMID 22206623)
- [1,2-Dimethylhydrazine co-treated with Folic Acid] results in decreased expression of PUM2 mRNA (PMID 22206623)
- Folic Acid inhibits the reaction [1,2-Dimethylhydrazine results in increased expression of PURB mRNA] (PMID 22206623)
- [1,2-Dimethylhydrazine co-treated with Folic Acid] results in decreased expression of PURG mRNA (PMID 22206623)
- [1,2-Dimethylhydrazine co-treated with Folic Acid] results in increased expression of PUS3 mRNA (PMID 22206623)
- [1,2-Dimethylhydrazine co-treated with Folic Acid] results in decreased expression of PWP1 mRNA (PMID 22206623)
- [1,2-Dimethylhydrazine co-treated with Folic Acid] results in decreased expression of PXMP4 mRNA (PMID 22206623)
- [1,2-Dimethylhydrazine co-treated with Folic Acid] results in decreased expression of PYCARD mRNA (PMID 22206623)
- Folic Acid inhibits the reaction [1,2-Dimethylhydrazine results in increased expression of PYCR2 mRNA] (PMID 22206623)
- Folic Acid inhibits the reaction [1,2-Dimethylhydrazine results in increased expression of PYGB mRNA] (PMID 22206623)
- [1,2-Dimethylhydrazine co-treated with Folic Acid] results in decreased expression of PYURF mRNA (PMID 22206623)
- [1,2-Dimethylhydrazine co-treated with Folic Acid] results in decreased expression of PYY mRNA (PMID 22206623)
- [1,2-Dimethylhydrazine co-treated with Folic Acid] results in decreased expression of QDPR mRNA (PMID 22206623)
- [1,2-Dimethylhydrazine co-treated with Folic Acid] results in increased expression of QKI mRNA (PMID 22206623)
- [1,2-Dimethylhydrazine co-treated with Folic Acid] results in decreased expression of QPCT mRNA (PMID 22206623)
- [1,2-Dimethylhydrazine co-treated with Folic Acid] results in decreased expression of QRICH1 mRNA (PMID 22206623)
- [1,2-Dimethylhydrazine co-treated with Folic Acid] results in decreased expression of QRSL1 mRNA (PMID 22206623)
- Folic Acid inhibits the reaction [1,2-Dimethylhydrazine results in increased expression of R3HCC1 mRNA] (PMID 22206623)
- [1,2-Dimethylhydrazine co-treated with Folic Acid] results in increased expression of R3HDM1 mRNA (PMID 22206623)
- [1,2-Dimethylhydrazine co-treated with Folic Acid] results in decreased expression of R3HDM4 mRNA (PMID 22206623)
- [1,2-Dimethylhydrazine co-treated with Folic Acid] results in decreased expression of RAB10 mRNA (PMID 22206623)
- [1,2-Dimethylhydrazine co-treated with Folic Acid] results in decreased expression of RAB11A mRNA (PMID 22206623)
- [1,2-Dimethylhydrazine co-treated with Folic Acid] results in increased expression of RAB11B mRNA (PMID 22206623)
- [1,2-Dimethylhydrazine co-treated with Folic Acid] results in increased expression of RAB11FIP5 mRNA (PMID 22206623)
- [1,2-Dimethylhydrazine co-treated with Folic Acid] results in increased expression of RAB12 mRNA (PMID 22206623)
- [1,2-Dimethylhydrazine co-treated with Folic Acid] results in decreased expression of RAB15 mRNA (PMID 22206623)
- [1,2-Dimethylhydrazine co-treated with Folic Acid] results in decreased expression of RAB19 mRNA (PMID 22206623)
- [1,2-Dimethylhydrazine co-treated with Folic Acid] results in decreased expression of RAB1B mRNA (PMID 22206623)
- [1,2-Dimethylhydrazine co-treated with Folic Acid] results in decreased expression of RAB21 mRNA (PMID 22206623)
- [1,2-Dimethylhydrazine co-treated with Folic Acid] results in increased expression of RAB22A mRNA (PMID 22206623)
- [1,2-Dimethylhydrazine co-treated with Folic Acid] results in increased expression of RAB24 mRNA (PMID 22206623)
- [1,2-Dimethylhydrazine co-treated with Folic Acid] results in decreased expression of RAB25 mRNA (PMID 22206623)
- Folic Acid inhibits the reaction [1,2-Dimethylhydrazine results in decreased expression of RAB27B mRNA] (PMID 22206623)
- [1,2-Dimethylhydrazine co-treated with Folic Acid] results in decreased expression of RAB29 mRNA (PMID 22206623)
- [1,2-Dimethylhydrazine co-treated with Folic Acid] results in decreased expression of RAB2A mRNA (PMID 22206623)
- Folic Acid inhibits the reaction [1,2-Dimethylhydrazine results in decreased expression of RAB2B mRNA] (PMID 22206623)
- [1,2-Dimethylhydrazine co-treated with Folic Acid] results in increased expression of RAB31 mRNA (PMID 22206623)
- [1,2-Dimethylhydrazine co-treated with Folic Acid] results in decreased expression of RAB32 mRNA (PMID 22206623)
- [1,2-Dimethylhydrazine co-treated with Folic Acid] results in increased expression of RAB34 mRNA (PMID 22206623)
- [1,2-Dimethylhydrazine co-treated with Folic Acid] results in decreased expression of RAB35 mRNA (PMID 22206623)
- Folic Acid inhibits the reaction [1,2-Dimethylhydrazine results in decreased expression of RAB3B mRNA] (PMID 22206623)
- [1,2-Dimethylhydrazine co-treated with Folic Acid] results in decreased expression of RAB3D mRNA (PMID 22206623)
- Folic Acid inhibits the reaction [1,2-Dimethylhydrazine results in decreased expression of RAB3GAP2 mRNA] (PMID 22206623)
- Folic Acid inhibits the reaction [1,2-Dimethylhydrazine results in decreased expression of RAB3IP mRNA] (PMID 22206623)
- [1,2-Dimethylhydrazine co-treated with Folic Acid] results in decreased expression of RAB5A mRNA (PMID 22206623)
- [1,2-Dimethylhydrazine co-treated with Folic Acid] results in decreased expression of RAB5IF mRNA (PMID 22206623)
- [1,2-Dimethylhydrazine co-treated with Folic Acid] results in increased expression of RAB6B mRNA (PMID 22206623)
- Folic Acid inhibits the reaction [1,2-Dimethylhydrazine results in increased expression of RAB8A mRNA] (PMID 22206623)
- [1,2-Dimethylhydrazine co-treated with Folic Acid] results in decreased expression of RAB9 mRNA (PMID 22206623)
- [1,2-Dimethylhydrazine co-treated with Folic Acid] results in decreased expression of RABAC1 mRNA (PMID 22206623)
- Folic Acid inhibits the reaction [1,2-Dimethylhydrazine results in decreased expression of RABGAP1L mRNA] (PMID 22206623)
- [1,2-Dimethylhydrazine co-treated with Folic Acid] results in decreased expression of RABGEF1 mRNA (PMID 22206623)
- [1,2-Dimethylhydrazine co-treated with Folic Acid] results in increased expression of RABL6 mRNA (PMID 22206623)
- [1,2-Dimethylhydrazine co-treated with Folic Acid] results in decreased expression of RAC1 mRNA (PMID 22206623)
- [1,2-Dimethylhydrazine co-treated with Folic Acid] results in decreased expression of RAC3 mRNA (PMID 22206623)
- [1,2-Dimethylhydrazine co-treated with Folic Acid] results in decreased expression of RAD17 mRNA (PMID 22206623)
- Folic Acid inhibits the reaction [1,2-Dimethylhydrazine results in increased expression of RAD50 mRNA] (PMID 22206623)
- [1,2-Dimethylhydrazine co-treated with Folic Acid] results in decreased expression of RAE1 mRNA (PMID 22206623)
- [1,2-Dimethylhydrazine co-treated with Folic Acid] results in increased expression of RAF1 mRNA (PMID 22206623)
- [1,2-Dimethylhydrazine co-treated with Folic Acid] results in increased expression of RAI14 mRNA (PMID 22206623)
- [1,2-Dimethylhydrazine co-treated with Folic Acid] results in decreased expression of RALA mRNA (PMID 22206623)
- [1,2-Dimethylhydrazine co-treated with Folic Acid] results in decreased expression of RALB mRNA (PMID 22206623)
- [1,2-Dimethylhydrazine co-treated with Folic Acid] results in decreased expression of RALBP1 mRNA (PMID 22206623)
- [1,2-Dimethylhydrazine co-treated with Folic Acid] results in decreased expression of RALGAPA1 mRNA (PMID 22206623)
- [1,2-Dimethylhydrazine co-treated with Folic Acid] results in decreased expression of RALGDS mRNA (PMID 22206623)
- [1,2-Dimethylhydrazine co-treated with Folic Acid] results in decreased expression of RAMAC mRNA (PMID 22206623)
- [1,2-Dimethylhydrazine co-treated with Folic Acid] results in decreased expression of RAMP1 mRNA (PMID 22206623)
- [1,2-Dimethylhydrazine co-treated with Folic Acid] results in decreased expression of RAN mRNA (PMID 22206623)
- [1,2-Dimethylhydrazine co-treated with Folic Acid] results in increased expression of RANBP3 mRNA (PMID 22206623)
- Folic Acid inhibits the reaction [1,2-Dimethylhydrazine results in increased expression of RANGAP1 mRNA] (PMID 22206623)
- [1,2-Dimethylhydrazine co-treated with Folic Acid] results in decreased expression of RANGRF mRNA (PMID 22206623)
- Folic Acid inhibits the reaction [1,2-Dimethylhydrazine results in decreased expression of RAP1B mRNA] (PMID 22206623)
- [1,2-Dimethylhydrazine co-treated with Folic Acid] results in decreased expression of RAP2A mRNA (PMID 22206623)
- [1,2-Dimethylhydrazine co-treated with Folic Acid] results in decreased expression of RAPGEF3 mRNA (PMID 22206623)
- [1,2-Dimethylhydrazine co-treated with Folic Acid] results in increased expression of RAPH1 mRNA (PMID 22206623)
- [1,2-Dimethylhydrazine co-treated with Folic Acid] results in increased expression of RASA3 mRNA (PMID 22206623)
- [1,2-Dimethylhydrazine co-treated with Folic Acid] results in decreased expression of RASA4 mRNA (PMID 22206623)
- [1,2-Dimethylhydrazine co-treated with Folic Acid] results in decreased expression of RASL2-9 mRNA (PMID 22206623)
- [1,2-Dimethylhydrazine co-treated with Folic Acid] results in increased expression of RASSF1 mRNA (PMID 22206623)
- [1,2-Dimethylhydrazine co-treated with Folic Acid] results in increased expression of RASSF2 mRNA (PMID 22206623)
- [1,2-Dimethylhydrazine co-treated with Folic Acid] results in decreased expression of RASSF3 mRNA (PMID 22206623)
- [1,2-Dimethylhydrazine co-treated with Folic Acid] results in decreased expression of RASSF7 mRNA (PMID 22206623)
- Folic Acid inhibits the reaction [1,2-Dimethylhydrazine results in decreased expression of RB1 mRNA] (PMID 22206623)
- [1,2-Dimethylhydrazine co-treated with Folic Acid] results in decreased expression of RBBP7 mRNA (PMID 22206623)
- [1,2-Dimethylhydrazine co-treated with Folic Acid] results in decreased expression of RBBP8 mRNA (PMID 22206623)
- [1,2-Dimethylhydrazine co-treated with Folic Acid] results in decreased expression of RBFOX2 mRNA (PMID 22206623)
- [1,2-Dimethylhydrazine co-treated with Folic Acid] results in decreased expression of RBIS mRNA (PMID 22206623)
- [1,2-Dimethylhydrazine co-treated with Folic Acid] results in decreased expression of RBKS mRNA (PMID 22206623)
- [1,2-Dimethylhydrazine co-treated with Folic Acid] results in decreased expression of RBL1 mRNA (PMID 22206623)
- [1,2-Dimethylhydrazine co-treated with Folic Acid] results in decreased expression of RBM12B2 mRNA (PMID 22206623)
- [1,2-Dimethylhydrazine co-treated with Folic Acid] results in decreased expression of RBM14 mRNA (PMID 22206623)
- [1,2-Dimethylhydrazine co-treated with Folic Acid] results in decreased expression of RBM17 mRNA (PMID 22206623)
- [1,2-Dimethylhydrazine co-treated with Folic Acid] results in decreased expression of RBM18 mRNA (PMID 22206623)
- [1,2-Dimethylhydrazine co-treated with Folic Acid] results in decreased expression of RBM19 mRNA (PMID 22206623)
- [1,2-Dimethylhydrazine co-treated with Folic Acid] results in increased expression of RBM28 mRNA (PMID 22206623)
- Folic Acid inhibits the reaction [1,2-Dimethylhydrazine results in decreased expression of RBM39 mRNA] (PMID 22206623)
- [1,2-Dimethylhydrazine co-treated with Folic Acid] results in decreased expression of RBM4 mRNA (PMID 22206623)
- [1,2-Dimethylhydrazine co-treated with Folic Acid] results in decreased expression of RBMXL1 mRNA (PMID 22206623)
- Folic Acid inhibits the reaction [1,2-Dimethylhydrazine results in increased expression of RBP1 mRNA] (PMID 22206623)
- [1,2-Dimethylhydrazine co-treated with Folic Acid] results in decreased expression of RBPJ mRNA (PMID 22206623)
- [1,2-Dimethylhydrazine co-treated with Folic Acid] results in increased expression of RBPMS2 mRNA (PMID 22206623)
- [1,2-Dimethylhydrazine co-treated with Folic Acid] results in increased expression of RBSN mRNA (PMID 22206623)
- [1,2-Dimethylhydrazine co-treated with Folic Acid] results in decreased expression of RBX1 mRNA (PMID 22206623)
- Folic Acid inhibits the reaction [1,2-Dimethylhydrazine results in increased expression of RC3H1 mRNA] (PMID 22206623)
- [1,2-Dimethylhydrazine co-treated with Folic Acid] results in increased expression of RCAN1 mRNA (PMID 22206623)
- [1,2-Dimethylhydrazine co-treated with Folic Acid] results in decreased expression of RCBTB1 mRNA (PMID 22206623)
- [1,2-Dimethylhydrazine co-treated with Folic Acid] results in decreased expression of RCBTB2 mRNA (PMID 22206623)
- [1,2-Dimethylhydrazine co-treated with Folic Acid] results in decreased expression of RCC2 mRNA (PMID 22206623)
- [1,2-Dimethylhydrazine co-treated with Folic Acid] results in decreased expression of RCE1 mRNA (PMID 22206623)
- [1,2-Dimethylhydrazine co-treated with Folic Acid] results in decreased expression of RDH11 mRNA (PMID 22206623)
- [1,2-Dimethylhydrazine co-treated with Folic Acid] results in decreased expression of RDH14 mRNA (PMID 22206623)
- [1,2-Dimethylhydrazine co-treated with Folic Acid] results in increased expression of RDX mRNA (PMID 22206623)
- [1,2-Dimethylhydrazine co-treated with Folic Acid] results in increased expression of REEP1 mRNA (PMID 22206623)
- Folic Acid inhibits the reaction [1,2-Dimethylhydrazine results in decreased expression of REEP3 mRNA] (PMID 22206623)
- [1,2-Dimethylhydrazine co-treated with Folic Acid] results in decreased expression of REEP4 mRNA (PMID 22206623)
- [1,2-Dimethylhydrazine co-treated with Folic Acid] results in decreased expression of REEP5 mRNA (PMID 22206623)
- [1,2-Dimethylhydrazine co-treated with Folic Acid] results in decreased expression of REEP6 mRNA (PMID 22206623)
- [1,2-Dimethylhydrazine co-treated with Folic Acid] results in increased expression of RELA mRNA (PMID 22206623)
- [1,2-Dimethylhydrazine co-treated with Folic Acid] results in decreased expression of RELL1 mRNA (PMID 22206623)
- [1,2-Dimethylhydrazine co-treated with Folic Acid] results in decreased expression of RER1 mRNA (PMID 22206623)
- [1,2-Dimethylhydrazine co-treated with Folic Acid] results in decreased expression of RESP18 mRNA (PMID 22206623)
- [1,2-Dimethylhydrazine co-treated with Folic Acid] results in decreased expression of RETREG2 mRNA (PMID 22206623)
- Folic Acid inhibits the reaction [1,2-Dimethylhydrazine results in decreased expression of REV3L mRNA] (PMID 22206623)
- [1,2-Dimethylhydrazine co-treated with Folic Acid] results in decreased expression of REX1BD mRNA (PMID 22206623)
- [1,2-Dimethylhydrazine co-treated with Folic Acid] results in decreased expression of REXO2 mRNA (PMID 22206623)
- [1,2-Dimethylhydrazine co-treated with Folic Acid] results in decreased expression of RFC1 mRNA (PMID 22206623)
- [1,2-Dimethylhydrazine co-treated with Folic Acid] results in decreased expression of RFC2 mRNA (PMID 22206623)
- [1,2-Dimethylhydrazine co-treated with Folic Acid] results in decreased expression of RFC4 mRNA (PMID 22206623)
- [1,2-Dimethylhydrazine co-treated with Folic Acid] results in decreased expression of RFC5 mRNA (PMID 22206623)
- [1,2-Dimethylhydrazine co-treated with Folic Acid] results in decreased expression of RFWD3 mRNA (PMID 22206623)
- [1,2-Dimethylhydrazine co-treated with Folic Acid] results in decreased expression of RFXANK mRNA (PMID 22206623)
- [1,2-Dimethylhydrazine co-treated with Folic Acid] results in decreased expression of RGCC mRNA (PMID 22206623)
- Folic Acid inhibits the reaction [1,2-Dimethylhydrazine results in increased expression of RGL2 mRNA] (PMID 22206623)
- [1,2-Dimethylhydrazine co-treated with Folic Acid] results in decreased expression of RGMB mRNA (PMID 22206623)
- [1,2-Dimethylhydrazine co-treated with Folic Acid] results in decreased expression of RGP1 mRNA (PMID 22206623)
- [1,2-Dimethylhydrazine co-treated with Folic Acid] results in increased expression of RGS11 mRNA (PMID 22206623)
- Folic Acid inhibits the reaction [1,2-Dimethylhydrazine results in decreased expression of RGS17 mRNA] (PMID 22206623)
- [1,2-Dimethylhydrazine co-treated with Folic Acid] results in decreased expression of RHBDD3 mRNA (PMID 22206623)
- [1,2-Dimethylhydrazine co-treated with Folic Acid] results in decreased expression of RHOA mRNA (PMID 22206623)
- [1,2-Dimethylhydrazine co-treated with Folic Acid] results in decreased expression of RHOB mRNA (PMID 22206623)
- [1,2-Dimethylhydrazine co-treated with Folic Acid] results in decreased expression of RHOC mRNA (PMID 22206623)
- [1,2-Dimethylhydrazine co-treated with Folic Acid] results in decreased expression of RHPN2 mRNA (PMID 22206623)
- [1,2-Dimethylhydrazine co-treated with Folic Acid] results in decreased expression of RIC8B mRNA (PMID 22206623)
- [1,2-Dimethylhydrazine co-treated with Folic Acid] results in decreased expression of RIDA mRNA (PMID 22206623)
- Folic Acid inhibits the reaction [1,2-Dimethylhydrazine results in decreased expression of RIF1 mRNA] (PMID 22206623)
- [1,2-Dimethylhydrazine co-treated with Folic Acid] results in increased expression of RIGI mRNA (PMID 22206623)
- Folic Acid inhibits the reaction [1,2-Dimethylhydrazine results in increased expression of RILPL2 mRNA] (PMID 22206623)
- [1,2-Dimethylhydrazine co-treated with Folic Acid] results in decreased expression of RIOK2 mRNA (PMID 22206623)
- [1,2-Dimethylhydrazine co-treated with Folic Acid] results in decreased expression of RIOK3 mRNA (PMID 22206623)
- [1,2-Dimethylhydrazine co-treated with Folic Acid] results in decreased expression of RIOX2 mRNA (PMID 22206623)
- [1,2-Dimethylhydrazine co-treated with Folic Acid] results in decreased expression of RIPK3 mRNA (PMID 22206623)
- [1,2-Dimethylhydrazine co-treated with Folic Acid] results in decreased expression of RMDN1 mRNA (PMID 22206623)
- [1,2-Dimethylhydrazine co-treated with Folic Acid] results in increased expression of RMRP mRNA (PMID 22206623)
- [1,2-Dimethylhydrazine co-treated with Folic Acid] results in decreased expression of RNASE4 mRNA (PMID 22206623)
- Folic Acid inhibits the reaction [1,2-Dimethylhydrazine results in increased expression of RNASEH2A mRNA] (PMID 22206623)
- [1,2-Dimethylhydrazine co-treated with Folic Acid] results in decreased expression of RNASEH2B mRNA (PMID 22206623)
- [1,2-Dimethylhydrazine co-treated with Folic Acid] results in decreased expression of RNASEH2C mRNA (PMID 22206623)
- [1,2-Dimethylhydrazine co-treated with Folic Acid] results in decreased expression of RNASEK mRNA (PMID 22206623)
- Folic Acid inhibits the reaction [1,2-Dimethylhydrazine results in decreased expression of RND3 mRNA] (PMID 22206623)
- [1,2-Dimethylhydrazine co-treated with Folic Acid] results in decreased expression of RNF10 mRNA (PMID 22206623)
- [1,2-Dimethylhydrazine co-treated with Folic Acid] results in decreased expression of RNF103 mRNA (PMID 22206623)
- [1,2-Dimethylhydrazine co-treated with Folic Acid] results in decreased expression of RNF11 mRNA (PMID 22206623)
- Folic Acid inhibits the reaction [1,2-Dimethylhydrazine results in decreased expression of RNF111 mRNA] (PMID 22206623)
- [1,2-Dimethylhydrazine co-treated with Folic Acid] results in decreased expression of RNF113A2 mRNA (PMID 22206623)
- Folic Acid inhibits the reaction [1,2-Dimethylhydrazine results in increased expression of RNF114 mRNA] (PMID 22206623)
- [1,2-Dimethylhydrazine co-treated with Folic Acid] results in decreased expression of RNF115 mRNA (PMID 22206623)
- Folic Acid inhibits the reaction [1,2-Dimethylhydrazine results in increased expression of RNF121 mRNA] (PMID 22206623)
- [1,2-Dimethylhydrazine co-treated with Folic Acid] results in decreased expression of RNF128 mRNA (PMID 22206623)
- [1,2-Dimethylhydrazine co-treated with Folic Acid] results in decreased expression of RNF130 mRNA (PMID 22206623)
- Folic Acid inhibits the reaction [1,2-Dimethylhydrazine results in decreased expression of RNF139 mRNA] (PMID 22206623)
- [1,2-Dimethylhydrazine co-treated with Folic Acid] results in decreased expression of RNF14 mRNA (PMID 22206623)
- [1,2-Dimethylhydrazine co-treated with Folic Acid] results in decreased expression of RNF141 mRNA (PMID 22206623)
- [1,2-Dimethylhydrazine co-treated with Folic Acid] results in decreased expression of RNF145 mRNA (PMID 22206623)
- Folic Acid inhibits the reaction [1,2-Dimethylhydrazine results in increased expression of RNF166 mRNA] (PMID 22206623)
- [1,2-Dimethylhydrazine co-treated with Folic Acid] results in increased expression of RNF167 mRNA (PMID 22206623)
- Folic Acid inhibits the reaction [1,2-Dimethylhydrazine results in decreased expression of RNF168 mRNA] (PMID 22206623)
- Folic Acid inhibits the reaction [1,2-Dimethylhydrazine results in decreased expression of RNF170 mRNA] (PMID 22206623)
- [1,2-Dimethylhydrazine co-treated with Folic Acid] results in decreased expression of RNF181 mRNA (PMID 22206623)
- [1,2-Dimethylhydrazine co-treated with Folic Acid] results in increased expression of RNF185 mRNA (PMID 22206623)
- [1,2-Dimethylhydrazine co-treated with Folic Acid] results in decreased expression of RNF187 mRNA (PMID 22206623)
- Folic Acid inhibits the reaction [1,2-Dimethylhydrazine results in decreased expression of RNF19A mRNA] (PMID 22206623)
- Folic Acid inhibits the reaction [1,2-Dimethylhydrazine results in decreased expression of RNF212 mRNA] (PMID 22206623)
- [1,2-Dimethylhydrazine co-treated with Folic Acid] results in decreased expression of RNF213 mRNA (PMID 22206623)
